Type: peptide

Targets:
V1A receptor [AVPR1A] (agonist, full agonist; pKi 8.6; human; PMID 9322919)
V1B receptor [AVPR1B] (agonist, full agonist; pKi 8.5; human; PMID 9322919)
V2 receptor [AVPR2] (agonist, full agonist; pKi 7.0-8.5; human; PMID 9322919, 11012895)

Ligand: LVP